# Flurazepam hydrochloride (USP)
KEGG drug D00695
Also called: Flurazepam dihydrochloride; Dalmane (TN)

Properties
  Formula: C21H23ClFN3O. 2HCl
  Exact mass: 459.1047
  Mol weight: 460.79

Efficacy
  Anticonvulsant, Muscle relaxant, Sedative-hypnotic

Pathways of the targets
  Neuroactive ligand-receptor interaction (hsa04080)
  GABAergic synapse (hsa04727)

Class
  Neuropsychiatric agent
  DG01835  Benzodiazepine sedative-hypnotics
  DG03202  Hypnotic
  DG01567  GABA-A receptor agonist

Classification
  Anatomical Therapeutic Chemical (ATC) classification > N NERVOUS SYSTEM > N05 PSYCHOLEPTICS > N05C HYPNOTICS AND SEDATIVES > N05CD Benzodiazepine derivatives > N05CD01 Flurazepam
  USP drug classification > Sleep Disorder Agents > Sleep Promoting Agents > Flurazepam
  Drug groups > Neuropsychiatric agent > DG01835  Benzodiazepine sedative-hypnotics > DG00919  Flurazepam
  Drug groups > Neuropsychiatric agent > DG03202  Hypnotic > DG00919  Flurazepam
  Drug groups > Neuropsychiatric agent > DG01567  GABA-A receptor agonist > DG00919  Flurazepam
  Target-based classification of drugs > Ion channels > Ligand-gated ion channels > GABA (ionotropic) > GABR

Comment
  Benzodiazepines
  ATC code: N05CD01
  Chemical structure group: DG00919
  Product (DG00919): D00695<US> D01408<JP>

Cross-references
  CAS: 1172-18-5
  PubChem: 7847760
  ChEBI: 5129
  LigandBox: D00695
  NIKKAJI: J293.283K
